SNR75 (SGD:S000007309)
Organism: Saccharomyces cerevisiae S288C
Type: Gene Ontology causal activity model

Annotated activities:
- SNR75 acts in rRNA methylation [mutant phenotype: PMID 9891049]
- SNR75 has rRNA 2'-O-ribose methylation guide activity [match to sequence model: PMID 10024243]
Other statements:
- SNR75 (located in nucleolus) [curator inference: PMID 10024243]
- SNR75 (part of box C/D methylation guide snoRNP complex) [curator inference: PMID 10024243]